Regulator: lipopolysaccharide
Type: small molecule
Organism: Homo sapiens
Identifier: CHEBI:16412

Targets:
- lipopolysaccharide (small molecule) up-regulates the activity of TLR1-TLR10 toll-like receptor complex (complex) by binding. PMID 34180006
- lipopolysaccharide (small molecule) up-regulates the activity of TLR2-TLR10 toll-like receptor complex (complex) by binding. PMID 34180006
- lipopolysaccharide (small molecule) up-regulates the activity of TLR4 by chemical activation. PMID 9851930